isopropyl 4,4'-dibromobenzilate
Rattus norvegicus, Comparative Toxicogenomics Database, MeSH C038267

Isopropyl 4,4'-dibromobenzilate results in increased activity of protein:
- Ggt1, Gpt (PMID 2387028)
